Caption: Amyloid precursor protein (APP) proteolysis in two different pathways and role of amyloid-beta (Aβ) plaques in neurodegeneration in the AD brain.The non-amyloidogenic (normal) pathway of APP proteolysis produces an N-terminal fragment (called APPα) and a membrane-bound C-terminal fragment α (CTFα). In the membrane, CTFα is then cleaved to yield a soluble N-terminal fragment (p3) and a membrane-bound C-terminal fragment called APP intracellular domain (AICD). The amyloidogenic (abnormal) pathway of APP proteolysis produces N-terminal fragment (called APPβ) and membrane-bound C-terminal fragment β (CTFβ). Then, CTFβ is cleaved to generate a soluble N-terminal fragment (Aβ) and membrane-bound C-terminal fragment (AICD) as before. Accumulation of Aβ in the extracellular space causes its aggregation to form Aβ plaques in the brain.
Paper: Potential therapeutic roles of retinoids for prevention of neuroinflammation and neurodegeneration in Alzheimer’s disease. Bhaskar C. Das, et al. Neural Regen Res. 2019 Nov;14(11):1880-1892. PMC6676868, F6
Pathway figure: Potential therapeutic roles of retinoids for prevention of neuroinflammation and neurodegeneration in Alzheimer’s disease
